Pathway: putrescine degradation
Organism: Citrobacter koseri (strain ATCC BAA-895 / CDC 4225-83 / SGSC4696)

Class: Amine and polyamine degradation

Sub-pathway: 4-aminobutanal from putrescine (transaminase route)
Step 1 of 1: Putrescine aminotransferase, gene patA (CKO_04486), UniProt A8APX8, EC 2.6.1.82, 2.6.1.29
  an alkane-alpha,omega-diamine + 2-oxoglutarate => an omega-aminoaldehyde + L-glutamate [RHEA:18217]
  putrescine + 2-oxoglutarate => 1-pyrroline + L-glutamate + H2O [RHEA:12268]
  cadaverine + 2-oxoglutarate => 5-aminopentanal + L-glutamate [RHEA:61624]
  Cofactors: pyridoxal 5'-phosphate
  Evidence for the pathway: by sequence model

Sub-pathway: 4-aminobutanoate from 4-aminobutanal
Step 1 of 1: Gamma-aminobutyraldehyde dehydrogenase, gene patD (CKO_01478), UniProt A8AGJ9, EC 1.2.1.19, 1.2.1.-
  4-aminobutanal + NAD(+) + H2O => 4-aminobutanoate + NADH + 2 H(+) [RHEA:19105]
  5-aminopentanal + NAD(+) + H2O => 5-aminopentanoate + NADH + 2 H(+) [RHEA:61632]
  Function: Catalyzes the oxidation 4-aminobutanal (gamma-aminobutyraldehyde) to 4-aminobutanoate (gamma-aminobutyrate or GABA). This is the second step in one of two pathways for putrescine degradation, where putrescine is converted into 4-aminobutanoate via 4-aminobutanal. Also functions as a 5-aminopentanal dehydrogenase in a a L-lysine degradation pathway to succinate that proceeds via cadaverine, glutarate and L-2-hydroxyglutarate.
  Evidence for the pathway: by sequence model
